# DDX23 protein (gene DDX23, UniProt A6QLB2, BMDBP01772)

Organism: Bos taurus
Type: enzyme
General function: Replication, recombination and repair

## Associated metabolites
trans-Aconitic acid